MNXR160799: Phosphatidylinositol 4-kinase (16:0/18:2(9Z,12Z))

Reaction: Phosphatidylinositol(16:0/18:2(9Z,12Z)) + ATP = 1-Phosphatidyl-1D-myo-inositol 4-phosphate(16:0/18:2(9Z,12Z)) + ADP
Not balanced or not checked.
Compounds:
- Phosphatidylinositol(16:0/18:2(9Z,12Z)) (MNXM1093610; biggM:pail160182n6)
- ATP (MNXM3; chebi:30616), C10H12N5O13P3, charge -4, SMILES NC1=NC=NC2=C1N=CN2[C@@H]1O[C@H](COP(=O)([O-])OP(=O)([O-])OP(=O)([O-])[O-])[C@@H](O)[C@H]1O
- 1-Phosphatidyl-1D-myo-inositol 4-phosphate(16:0/18:2(9Z,12Z)) (MNXM1093666; biggM:pail4p160182n6)
- ADP (MNXM40333; chebi:456216), C10H12N5O10P2, charge -3, SMILES NC1=NC=NC2=C1N=CN2[C@@H]1O[C@H](COP(=O)([O-])OP(=O)([O-])[O-])[C@@H](O)[C@H]1O

The same reaction in each source database:
- BiGG PIP4K_PALM_LNA_c (Phosphatidylinositol 4-kinase (16:0/18:2(9Z,12Z))): ADP C10H12N5O10P2 + H+ + 1-Phosphatidyl-1D-myo-inositol 4-phosphate(16:0/18:2(9Z,12Z)) = ATP C10H12N5O13P3 + Phosphatidylinositol(16:0/18:2(9Z,12Z))
